Caption: Pathways for acetyl-CoA assimilation. (A) Glyoxylate cycle. The key enzymes are isocitrate lyase and malate synthase. (B) Ethylmalonyl-CoA pathway. The unique enzymes of the pathway are crotonyl-CoA carboxylase/reductase, ethylmalonyl-CoA/methylmalonyl-CoA epimerase, (2R)-ethylmalonyl-CoA mutase, (2S)-methylsuccinyl-CoA dehydrogenase, mesaconyl-CoA hydratase, (3S)-malyl-CoA/β-methylmalonyl-CoA lyase, and (3S)-malyl-CoA thioesterase. The enzymes involved in the (apparent) malate synthase reaction(s) are boxed for each pathway.
Paper: The Apparent Malate Synthase Activity of Rhodobacter sphaeroides Is Due to Two Paralogous Enzymes, (3S)-Malyl-Coenzyme A (CoA)/β-Methylmalyl-CoA Lyase and (3S)- Malyl-CoA Thioesterase . Tobias J. Erb, et al. J Bacteriol. 2010 Mar;192(5):1249-1258. PMC2820834, F1
Pathway figure: Pathways for acetyl-CoA assimilation
